Regulon: FrlR regulon
Organism: Bacillus amyloliquefaciens FZB42
Source: RegPrecise 3
Regulator type: Transcription factor
Regulation mode: repressor
Size: 7 genes in 4 operons
Method: comparative genomics reconstruction; positions are relative to the first gene's start codon
Biological process: Fructoselysine utilization
Effector: Fructoselysine 6-phosphate
Regulator family: GntR/Others
Regulator locus tag: RBAM_029620
Regulog: FrlR - Bacillales

Regulated operons:
- frlO-frlN-frlM-frlD. Sites: CGGACTATAATGATATATAACG at -32 (score 5.2); TGATATATAACGTTATAGTCCG at -22 (score 5.8). Genes: frlO (RBAM_029660): Putative fructoselysine ABC transporter, substrate-binding component; frlN (RBAM_029650): Putative fructoselysine ABC transporter, permease 2 component; frlM (RBAM_029640): Putative fructoselysine ABC transporter, permease component; frlD (RBAM_029630): Fructoselysine kinase.
- yurJ. Site: TGTATTATGACGTTATAATACA at -116 (score 6.5). Genes: yurJ (RBAM_029610): Putative fructoselysine ABC transporter, ATP-binding protein.
- frlR. Site: TGTATTATAACGTCATAATACA at -61 (score 6.5). Genes: frlR (RBAM_029620): Transcriptional regulator of fructoselysine utilization, GntR family.
- frlB. Sites: ATTAATATAACGTTATATAATG at -63 (score 5.5); TGTTATATAACATTATATAATA at -43 (score 6.6). Genes: frlB (RBAM_029670): Fructoselysine-6-P-deglycase.
